Pathway figure: Mapping the STK4/Hippo signaling network in prostate cancer cell
Paper: Mapping the STK4/Hippo signaling network in prostate cancer cell. Damien Ready, et al. PLoS One. 2017;12(9):e0184590. PMC5589252, F6
Text mining of the figure suggests these Homo sapiens genes: PATJ, WTIP, AMOT, PRKCI, SCRIB, DLG1, TP73, FBXW11, NF2, STK3, LATS2, TEAD1, AREG, PPP2CA, AFP, ITGB2, RASSF1, FGF1, SMAD7, SMAD2, TGFB1, TGFBR1, SMAD4, GDF7, SMAD1, NKD1, CCND1, MYC, LEF1, DVL1, FZD10, CTNNB1, SOX2, SNAI2, APC2, AXIN1, BIRC2, ACTB, YWHAQ, CTNNA1, CRB1, LLGL2, YAP1, BBC3, WWC1, SERPINE1, GSK3B

Caption: Each gene is colored by gene expression fold change in (A) CL-STK4 (B) NL-STK4 conditions using Cytoscape. Red: Upregulated, green: downregulated, white: not differentially expressed. Edge labels “e”: expression interaction, “+p”: phosphorylation, “-p”: dephosphorylation.
